Reaction: diphosphate (MNXM11) + terpentetriene (MNXM4838) = terpentedienyl diphosphate (MNXM2736)
Mass and charge balanced.

The same reaction in each source database:
- KEGG: Terpentedienyl diphosphate <=> Terpentetriene + Diphosphate
- MetaCyc: terpentedienyl diphosphate => terpentetriene + diphosphate
- Rhea: terpentedienyl diphosphate = terpentetriene + diphosphate
- ModelSEED: Terpentedienyl diphosphate = PPi + H+ + Terpentetriene

Names: terpentedienyl-diphosphate diphosphate-lyase (terpentetriene-forming); Cyc2; R09684; terpentetriene synthase
EC numbers: 4.2.3.36 (terpentetriene synthase)
Source identifiers: KEGG R09684, MetaCyc RXN-9455, Rhea 25617, ModelSEED rxn16528
MetaNetX MNXR113097
